Plastid biosynthetic pathways producing fatty acids, amino acids, and apocarotenoids
Organization and Metabolism of Plastids and Mitochondria in Arbuscular Mycorrhizal Roots of Medicago truncatula. Swanhild Lohse, et al. Plant Physiol. 2005 Sep;139(1):329-340. PMC1203382, F3

Complementary changes of transcript and metabolite levels indicating the activation of mitochondrial TCA cycle and of plastid biosynthetic pathways producing fatty acids, amino acids, and apocarotenoids. Enzymatic steps referring to TC sequences with significantly more EST clones in cDNA libraries from mycorrhizal when compared to nonmycorrhizal roots (R > 1.7) are marked in green. Confirmation of differential transcript levels by real-time RT-PCR is indicated by bold red arrows or red dots. Metabolites showing increased amounts in mycorrhizal roots are marked in red, and metabolites with decreased amounts are shown in blue. Increased amounts of metabolites might partially be due to fungal biosynthetic activity (see discussion). PPP, Pentose phosphate pathway; PEP, phosphoenolpyruvate; GAP, glycerinaldehyde 3-P.
